hsa-miR-6765-5p
Homo sapiens, miRTarBase

Content: experimentally tested microRNA to target interactions; genes are those of the organism named

Weak evidence from HITS-CLIP, PMID 19536157 (4):
FGG, GCH1, KAT7, PDE6B

Weak evidence from HITS-CLIP, PMID 23313552 (11):
- C1orf52 (chromosome 1 open reading frame 52)
- LYPD3 (LY6/PLAUR domain containing 3)
- GPRC5A (G protein-coupled receptor class C group 5 member A)
- EVI5 (ecotropic viral integration site 5)
- SRPRA (SRP receptor subunit alpha)
- COX18 (cytochrome c oxidase assembly factor COX18)
- SEPHS1 (selenophosphate synthetase 1)
- PTPDC1 (protein tyrosine phosphatase domain containing 1)
- B4GALT7 (beta-1,4-galactosyltransferase 7)
- NDEL1 (nudE neurodevelopment protein 1 like 1)
- NNMT (nicotinamide N-methyltransferase)

Weak evidence from HITS-CLIP, PMID 23706177 (1):
- RFC2 (replication factor C subunit 2)

Weak evidence from HITS-CLIP, PMID 23824327 (14):
- A2ML1 (alpha-2-macroglobulin like 1)
- IGF1 (insulin like growth factor 1)
- KIF3A (kinesin family member 3A)
- LRRC47 (leucine rich repeat containing 47)
- OSBPL2 (oxysterol binding protein like 2)
- PCYOX1 (prenylcysteine oxidase 1)
- RPH3AL (rabphilin 3A like (without C2 domains))
- RPP38-DT (RPP38 divergent transcript)
- SCUBE3 (signal peptide, CUB domain and EGF like domain containing 3)
- SLC10A6 (solute carrier family 10 member 6)
- TFDP2 (transcription factor Dp-2)
- TRIM38 (tripartite motif containing 38)
- UQCRQ (ubiquinol-cytochrome c reductase complex III subunit VII)
- ZNF623 (zinc finger protein 623)

Weak evidence from HITS-CLIP, PMID 24906430 (1):
BICD2

Weak evidence from HITS-CLIP, PMID 27418678 (8):
- CEP126 (centrosomal protein 126)
- DARS1 (aspartyl-tRNA synthetase 1)
- DSEL (dermatan sulfate epimerase like)
- NAA20 (N-alpha-acetyltransferase 20, NatB catalytic subunit)
- PCNP (PEST proteolytic signal containing nuclear protein)
- RNF149 (ring finger protein 149)
- SEPTIN14 (septin 14)
- TRIM72 (tripartite motif containing 72)

Weak evidence from PAR-CLIP, PMID 20371350 (4):
CCNT1, CHCHD4, DNAH10OS, TTPAL

Weak evidence from PAR-CLIP, PMID 21572407 (2):
- FGFRL1 (fibroblast growth factor receptor like 1)
- KLHL15 (kelch like family member 15)

Weak evidence from PAR-CLIP, PMID 22012620 (1):
ARHGAP1

Weak evidence from PAR-CLIP, PMID 22100165 (13):
AGGF1, CCNT2, CKS1B, IMP3, KLHL32, PLEKHG4B, RIMS4, SSH3, TPT1, TRAF6, ZNF439, ZNF491, ZNF774

Weak evidence from PAR-CLIP, PMID 23446348 (4):
- CSNK2A1 (casein kinase 2 alpha 1)
- HOXD8 (homeobox D8)
- PYCARD (PYD and CARD domain containing)
- ZNF573 (zinc finger protein 573)

Weak evidence from PAR-CLIP, PMID 23592263 (13):
- GNB1L (G protein subunit beta 1 like)
- MSANTD2 (Myb/SANT DNA binding domain containing 2)
- URM1 (ubiquitin related modifier 1)
- CALM2 (calmodulin 2)
- TBC1D19 (TBC1 domain family member 19)
- EGF (epidermal growth factor)
- HAVCR1 (hepatitis A virus cellular receptor 1)
- SLC35E3 (solute carrier family 35 member E3)
- RFT1 (RFT1 glycolipid translocator homolog)
- TASOR (transcription activation suppressor)
- SOCS3 (suppressor of cytokine signaling 3)
- FAABTP (fatty acid amide binding transmembrane protein)
- TMBIM6 (transmembrane BAX inhibitor motif containing 6)

Weak evidence from PAR-CLIP, PMID 24398324 (7):
MYC, PLEKHF2, POLD3, SERPINH1, SNTN, SPRYD4, TPBG

Weak evidence from PAR-CLIP, PMID 26701625 (7):
CCDC127, AGO2, ECE1, RRAS, LTBP4, RHBDD1, ANKS1A

Weak evidence from PAR-CLIP, PMID 27292025 (8):
- CDKN1A (cyclin dependent kinase inhibitor 1A)
- FBXL18 (F-box and leucine rich repeat protein 18)
- PPFIBP1 (PPFIB scaffold protein 1)
- SLC45A4 (solute carrier family 45 member 4)
- TNFRSF13C (TNF receptor superfamily member 13C)
- TNFSF15 (TNF superfamily member 15)
- TYRO3 (TYRO3 protein tyrosine kinase)
- ZNF790 (zinc finger protein 790)
